# Benzthiazide
KEGG compound C07759

Properties:
- Formula: C15H14ClN3O4S3
- Exact mass: 430.9835
- Mol weight: 431.94

Comment:
- Same as: D00651

Cross-references:
- CAS: 91-33-8
- PubChem: 9961
- NIKKAJI: J5.235C
